Pathway figure: Molecular pathways involved in intrauterine ductus arteriosus (DA) relaxation (A) and molecular pathways involved in postnatal DA constriction (B)
Paper: Patent Ductus Arteriosus: A Contemporary Perspective for the Pediatric and Adult Cardiac Care Provider. Carl H. Backes, et al. J Am Heart Assoc. 2022 Sep 6;11(17):e025784. PMC9496432, F3
Automatic matches of the figure's words to Mus musculus gene names (unchecked): da, Trpm3, Ym, Rho

Caption: A, Endothelial NO synthase (eNOS)–derived NO, CO, and atrial natriuretic peptide (ANP) initiate the cGMP signaling cascade by activating membrane‐bound or soluble guanylate cyclase (sGC). cGMP subsequently activates protein kinase G (PKG), which decreases the intracellular calcium concentration by inhibiting voltage‐dependent calcium channels (VDCCs) and promoting calcium uptake into the sarcoplasmic reticulum. PKG also activates voltage‐gated potassium channel (Kv), ATP‐gated potassium channel (KATP), and large conductance calcium‐activated potassium channel (BKCa), which trigger potassium efflux and membrane hyperpolarization, resulting in VDCC inhibition. In addition, prostaglandin E2 (PGE2), working through the prostaglandin E2 receptor 4 (EP4), activates adenylyl cyclase. Adenosine also activates adenylyl cyclase, which, in turn, activates the cAMP/protein kinase A (PKA) signaling cascade. PKA activates Kv, KATP, and BKCa and inhibits myosin light chain kinase (MLCK), which subsequently reduces phosphorylation of myosin light chains (MLCs), thereby preventing vasoconstriction. B, Increased O2 tension increases the concentration of intracellular calcium via several pathways. First, O2 stimulates mitochondrial production of ATP and H2O2, which inhibit vasodilating KATP and Kv. H2O2 also activates the ras homologous protein (Rho)/rho‐associated protein kinase (ROCK) cascade, which promotes constriction by inhibiting MLC phosphatase (MLCP)–mediated MLC dephosphorylation. In addition, O2 upregulates the production of 8‐iso‐prostaglandin F2α (8‐iso‐PGF2α), which signals through thromboxane receptor (TR) to activate Rho/ROCK and inositol trisphosphate (IP3) signaling cascades. Furthermore, O2 promotes constriction by cytochrome P450 (CYP450)–mediated binding of endothelin‐1 (ET‐1) to endothelin receptor A (ETA), which subsequently activates the IP3pathway. Similarly, glutamate activates IP3signaling via noradrenaline (NA) production. Once activated, IP3 then binds to IP3 receptor (IP3R) on the sarcoplasmic reticulum, causing movement of calcium into the cytoplasm. Intracellular calcium concentrations are also regulated by transient receptor potential melastatin‐3 channel (TRPM3), which becomes activated under hypo‐osmotic conditions. Accumulation of intracellular calcium facilitates activation of MLCK, which phosphorylates MLC, allowing for myosin and actin interaction and subsequent muscle contraction. [Ca2+]i indicates concentration of intracellular calcium; and [Ca2+]SR, concentration of calcium in the sarcoplasmic reticulum.
